MNXR152715: DTDP-N-4-acetamido-4,6-dideoxy-D-galactose transferase

Reaction: Undecaprenyl-diphospho N-acetylglucosamine-N-acetylmannosaminuronate-N-acetamido-4,6-dideoxy-D-galactose (MNXM1104103) + dTDP (MNXM152) + H(+) (MNXM1) = dTDP-4-acetamido-4,6-dideoxy-alpha-D-galactose (MNXM1364469) + Undecaprenyl-diphospho-N-acetylglucosamine-N-acetylmannosaminuronate (MNXM1371446)
Mass and charge balanced.
Compounds:
- Undecaprenyl-diphospho N-acetylglucosamine-N-acetylmannosaminuronate-N-acetamido-4,6-dideoxy-D-galactose (MNXM1104103; biggM:unagamuf), C79H126N3O22P2, charge -3, SMILES CC(=O)NC1C(C)OC(OC2C(C(=O)[O-])OC(OC3C(CO)OC(OP(=O)([O-])OP(=O)([O-])OCC=C(C)CCC=C(C)CCC=C(C)CCC=C(C)CCC=C(C)CCC=C(C)CCC=C(C)CCC=C(C)CCC=C(C)CCC=C(C)CCC=C(C)C)C(NC(C)=O)C3O)C(NC(C)=O)C2O)C(O)C1O
- dTDP (MNXM152; chebi:58369), C10H13N2O11P2, charge -3, SMILES CC1=CN([C@H]2C[C@H](O)[C@@H](COP(=O)([O-])OP(=O)([O-])[O-])O2)C(=O)NC1=O
- H(+) (MNXM1; mnx:PROTON), H, charge 1, SMILES [H+]
- dTDP-4-acetamido-4,6-dideoxy-alpha-D-galactose (MNXM1364469; chebi:68493), C18H27N3O15P2, charge -2, SMILES CC(=O)N[C@@H]1[C@H](O)[C@@H](O)[C@@H](OP(=O)([O-])OP(=O)([O-])OC[C@H]2O[C@@H](N3C=C(C)C(=O)NC3=O)C[C@@H]2O)O[C@@H]1C
- Undecaprenyl-diphospho-N-acetylglucosamine-N-acetylmannosaminuronate (MNXM1371446; biggM:unagamu), C71H113N2O18P2, charge -3, SMILES CC(=O)NC1C(OC2C(CO)OC(OP(=O)([O-])OP(=O)([O-])OCC=C(C)CCC=C(C)CCC=C(C)CCC=C(C)CCC=C(C)CCC=C(C)CCC=C(C)CCC=C(C)CCC=C(C)CCC=C(C)CCC=C(C)C)C(NC(C)=O)C2O)OC(C(=O)[O-])C(O)C1O
EC numbers: 2.4.1.325 (TDP-N-acetylfucosamine:lipid II N-acetylfucosaminyltransferase)

The same reaction in each source database:
- BiGG AADDGT (DTDP-N-4-acetamido-4,6-dideoxy-D-galactose transferase): DTDP C10H13N2O11P2 + H+ + Undecaprenyl-diphospho N-acetylglucosamine-N-acetylmannosaminuronate-N-acetamido-4,6-dideoxy-D-galactose = DTDP-4-acetamido-4,6-dideoxy-D-galactose + Undecaprenyl-diphospho-N-acetylglucosamine-N-acetylmannosaminuronate
